Melatonin (part 3 of 5)
Rattus norvegicus, Comparative Toxicogenomics Database, MeSH D008550

- Melatonin inhibits the reaction [Cyclophosphamide results in increased expression of RELA protein] (PMID 20433640)
- Melatonin inhibits the reaction [decabromobiphenyl ether results in increased phosphorylation of RELA protein] (PMID 36566971)
- Melatonin inhibits the reaction [Gentamicins results in increased expression of RELA protein] (PMID 22526374)
- Melatonin inhibits the reaction [Tenofovir affects the localization of RELA protein] (PMID 27899301)
- Melatonin inhibits the reaction [Tenofovir results in increased expression of and results in increased activity of RELA protein] (PMID 27899301)
- Melatonin inhibits the reaction [Tenofovir results in increased expression of RELA mRNA] (PMID 27899301)
- [Melatonin co-treated with Thioacetamide] results in increased expression of RIPK3 protein (PMID 31967703)
- Melatonin inhibits the reaction [Cadmium Chloride results in decreased expression of RUNX2 mRNA] (PMID 31809235)
- Hydrogen Peroxide promotes the reaction [Melatonin results in increased expression of S100G protein] (PMID 20041988)
- Melatonin inhibits the reaction [decabromobiphenyl ether results in decreased activity of SIRT1 protein] (PMID 36566971)
- Melatonin inhibits the reaction [decabromobiphenyl ether results in decreased expression of and results in decreased localization of SIRT1 protein] (PMID 36566971)
- Melatonin inhibits the reaction [Doxorubicin results in decreased expression of SIRT1 protein] (PMID 29966675)
- Melatonin inhibits the reaction [[sodium arsenite results in increased abundance of Arsenic] which results in increased expression of SIRT1 protein] (PMID 35598369, 38229313)
- Melatonin inhibits the reaction [Monocrotaline results in decreased expression of SIRT3 mRNA] (PMID 37350538)
- Melatonin inhibits the reaction [Monocrotaline results in decreased expression of SIRT3 protein] (PMID 37350538)
- Melatonin inhibits the reaction [Triiodothyronine, Reverse results in decreased expression of SLC2A4 mRNA] (PMID 17198541)
- Melatonin inhibits the reaction [Rotenone results in decreased expression of SLC6A3 protein] (PMID 18289173)
- Melatonin inhibits the reaction [Rotenone results in increased expression of SNCA protein] (PMID 18289173)
- Melatonin inhibits the reaction [sodium arsenite promotes the reaction [SNCA protein binds to SNCA protein]] (PMID 17645694)
- [aluminum lactate co-treated with Melatonin] results in increased expression of SOD1 mRNA (PMID 15589378)
- [Cadmium Chloride co-treated with Melatonin] results in increased expression of SOD1 mRNA (PMID 21442002)
- Melatonin inhibits the reaction [Indomethacin results in decreased activity of SOD1 protein] (PMID 11523592)
- Melatonin inhibits the reaction [isolevin results in increased expression of SOD1 protein] (PMID 20210856)
- Melatonin inhibits the reaction [Triiodothyronine, Reverse results in decreased activity of and results in decreased expression of SOD1 protein] (PMID 17198541)
- Melatonin inhibits the reaction [Triiodothyronine, Reverse results in decreased expression of SOD1 mRNA] (PMID 17198541)
- Melatonin inhibits the reaction [Carbon Tetrachloride results in decreased expression of SOD2 protein] (PMID 26882442)
- Melatonin inhibits the reaction [Indomethacin results in decreased activity of SOD2 protein] (PMID 11523592)
- Melatonin inhibits the reaction [isolevin results in increased expression of SOD2 protein] (PMID 20210856)
- Melatonin inhibits the reaction [Carbon Tetrachloride results in increased expression of SQSTM1 protein] (PMID 26882442)
- Melatonin inhibits the reaction [[Azoxymethane co-treated with Dextran Sulfate] results in increased expression of STAT3 protein] (PMID 19028472)
- Melatonin inhibits the reaction [Carmustine results in decreased expression of SYP protein] (PMID 17572393)
- Melatonin inhibits the reaction [Methamphetamine results in decreased expression of SYP protein] (PMID 19409439)
- [Tolmetin results in decreased activity of TDO2 protein] which results in increased abundance of Melatonin (PMID 16952380)
- [Melatonin results in increased expression of TF protein] which affects the abundance of Iron (PMID 18571630)
- Melatonin inhibits the reaction [Carbon Tetrachloride results in decreased expression of TFAM protein] (PMID 26882442)
- Melatonin inhibits the reaction [Carbon Tetrachloride results in increased expression of TGFB1 mRNA] (PMID 26882442)
- Melatonin inhibits the reaction [Carmustine results in decreased expression of TGFB1 protein] (PMID 17572393)
- Melatonin inhibits the reaction [Methamphetamine results in decreased expression of TH protein] (PMID 19409439)
- Melatonin inhibits the reaction [Rotenone results in decreased expression of TH protein] (PMID 18289173)
- Melatonin inhibits the reaction [Indomethacin results in increased expression of TIMP2 protein] (PMID 16934674)
- Melatonin inhibits the reaction [decabromobiphenyl ether results in increased expression of TLR4 protein] (PMID 36566971)
- Melatonin inhibits the reaction [tetrachlorobenzoquinone results in increased expression of TLR4 mRNA] (PMID 28238930)
- Melatonin inhibits the reaction [tetrachlorobenzoquinone results in increased expression of TLR4 protein] (PMID 27413111, 28238930)
- Melatonin inhibits the reaction [tetrachlorobenzoquinone results in increased localization of TLR4 protein] (PMID 27413111)
- [Melatonin co-treated with Folic Acid] inhibits the reaction [Carbon Tetrachloride results in increased expression of TNF mRNA] (PMID 23374533)
- Melatonin inhibits the reaction [Aluminum Chloride results in increased expression of TNF protein] (PMID 35526705)
- Melatonin inhibits the reaction [[Azoxymethane co-treated with Dextran Sulfate] results in increased expression of TNF protein] (PMID 19028472)
- Melatonin inhibits the reaction [Carbon Tetrachloride results in increased secretion of TNF protein] (PMID 15714805)
- Melatonin inhibits the reaction [decabromobiphenyl ether results in increased expression of TNF mRNA] (PMID 36566971)
- Melatonin inhibits the reaction [decabromobiphenyl ether results in increased expression of TNF protein] (PMID 36566971)
- Melatonin inhibits the reaction [Methamphetamine results in increased expression of TNF mRNA] (PMID 20374443)
- Melatonin inhibits the reaction [Streptozocin results in increased expression of TNF protein] (PMID 32554039)
- Melatonin inhibits the reaction [Taurocholic Acid results in increased expression of TNF protein] (PMID 19080501)
- Melatonin inhibits the reaction [tetrachlorobenzoquinone results in increased expression of and results in increased secretion of TNF protein] (PMID 27413111)
- Melatonin inhibits the reaction [tetrachlorobenzoquinone results in increased expression of TNF mRNA] (PMID 28238930)
- Melatonin inhibits the reaction [tetrachlorobenzoquinone results in increased expression of TNF protein] (PMID 28238930)
- Melatonin promotes the reaction [Zinc Sulfate inhibits the reaction [Aluminum Chloride results in increased expression of TNF protein]] (PMID 35526705)
- Zinc Sulfate promotes the reaction [Melatonin inhibits the reaction [Aluminum Chloride results in increased expression of TNF protein]] (PMID 35526705)
- Melatonin inhibits the reaction [bisphenol A results in increased expression of TP53 protein] (PMID 25454643)
- Melatonin inhibits the reaction [Hydrogen Peroxide results in increased expression of TP53 protein] (PMID 20041988)
- Melatonin inhibits the reaction [Puromycin Aminonucleoside results in increased expression of TP53 protein] (PMID 14993511)
- Melatonin inhibits the reaction [Cadmium Chloride affects the expression of TSHB] (PMID 23085516)
- Melatonin inhibits the reaction [Cadmium Chloride results in decreased expression of TSHB mRNA] (PMID 16948784)
- Melatonin inhibits the reaction [Cadmium results in decreased expression of TSHB mRNA] (PMID 16948784)
- Melatonin inhibits the reaction [ferric 8-hydroxyquinoline results in increased expression of UGT1A6 mRNA] (PMID 22846377)
- Melatonin inhibits the reaction [Paraquat results in increased expression of UGT1A6 mRNA] (PMID 22846377)
- Melatonin inhibits the reaction [Streptozocin results in increased expression of VEGFA protein] (PMID 32554039)
- Melatonin inhibits the reaction [Aluminum Chloride results in decreased expression of WNT3 protein] (PMID 35526705)
- Melatonin promotes the reaction [Zinc Sulfate inhibits the reaction [Aluminum Chloride results in decreased expression of WNT3 protein]] (PMID 35526705)
- Zinc Sulfate promotes the reaction [Melatonin inhibits the reaction [Aluminum Chloride results in decreased expression of WNT3 protein]] (PMID 35526705)
- Melatonin inhibits the reaction [Cadmium Chloride results in decreased expression of WNT3A protein] (PMID 31809235)
- Melatonin inhibits the reaction [Methamphetamine results in increased expression of XBP1 mRNA alternative form] (PMID 28070110)
- Melatonin inhibits the reaction [sodium arsenite results in increased expression of XBP1 protein] (PMID 17645694)
- Melatonin inhibits the reaction [Cyclophosphamide results in decreased expression of and results in increased phosphorylation of YAP1 protein] (PMID 36154502)
- Melatonin inhibits the reaction [Doxorubicin results in increased phosphorylation of YAP1 protein] (PMID 35093381)
- Verteporfin inhibits the reaction [Melatonin inhibits the reaction [Doxorubicin results in increased phosphorylation of YAP1 protein]] (PMID 35093381)

Effects on cell and tissue processes:
- Melatonin inhibits the reaction [Aluminum Chloride results in decreased adult walking behavior] (PMID 35526705)
- Melatonin promotes the reaction [Zinc Sulfate inhibits the reaction [Aluminum Chloride results in decreased adult walking behavior]] (PMID 35526705)
- Zinc Sulfate promotes the reaction [Melatonin inhibits the reaction [Aluminum Chloride results in decreased adult walking behavior]] (PMID 35526705)
- Melatonin inhibits the reaction [Capecitabine results in decreased antioxidant activity], in Liver, Kidney (PMID 38179616)
- [Melatonin co-treated with Zinc Sulfate] inhibits the reaction [Aluminum Chloride results in increased apoptotic chromosome condensation], in Cerebral Cortex, Neurons (PMID 35526705)
- [Melatonin co-treated with Zinc Sulfate] inhibits the reaction [Aluminum Chloride results in increased apoptotic chromosome condensation], in Hippocampus, Pyramidal Cells (PMID 35526705)
- [Melatonin co-treated with Zinc Sulfate] inhibits the reaction [Aluminum Chloride results in increased apoptotic chromosome condensation], in Corpus Striatum, Neurons (PMID 35526705)
- [Melatonin co-treated with Zinc Sulfate] inhibits the reaction [Aluminum Chloride results in increased apoptotic chromosome condensation], in Substantia Nigra, Neurons (PMID 35526705)
- Melatonin inhibits the reaction [APP protein results in increased apoptotic DNA fragmentation], in Hippocampus, Neurons (PMID 12074099)
- Melatonin inhibits the reaction [Doxorubicin results in increased apoptotic DNA fragmentation] (PMID 16044032)
- Melatonin inhibits the reaction [Methionine results in increased apoptotic DNA fragmentation], in Hippocampus (PMID 16213988)
- Melatonin inhibits the reaction [Oxidopamine results in increased apoptotic DNA fragmentation], in PC12 Cells (PMID 9551855, 9694399)
- Melatonin inhibits the reaction [sodium arsenite results in increased apoptotic DNA fragmentation], in Substantia Nigra (PMID 17645694)
- Melatonin inhibits the reaction [sodium arsenite results in increased apoptotic DNA fragmentation], in Ganglia, Spinal (PMID 18715270)
- Melatonin results in decreased apoptotic DNA fragmentation, in Pancreas (PMID 16499554)
- Melatonin inhibits the reaction [APP protein results in increased apoptotic process], in Hippocampus, Neurons (PMID 12074099)
- Melatonin inhibits the reaction [bisphenol A results in increased apoptotic process], in Cerebrum (PMID 25454643)
- Melatonin inhibits the reaction [Cyclophosphamide results in increased apoptotic process], in Urothelium (PMID 18339125)
- Melatonin inhibits the reaction [Cyclophosphamide results in increased apoptotic process], in Ovarian Follicle, Granulosa Cells (PMID 36154502)
- Melatonin inhibits the reaction [Galactose results in increased apoptotic process], in CA1 Region, Hippocampal (PMID 34673010)
- Melatonin inhibits the reaction [Galactose results in increased apoptotic process], in CA3 Region, Hippocampal (PMID 34673010)
- Melatonin inhibits the reaction [Galactose results in increased apoptotic process], in Dentate Gyrus (PMID 34673010)
- Melatonin inhibits the reaction [Glucocorticoids results in increased apoptotic process], in Thymocytes, Cells, Cultured (PMID 8789249)
- Melatonin inhibits the reaction [Hydrogen Peroxide results in increased apoptotic process], in Astrocytes, Cells, Cultured (PMID 15683462)
- Melatonin inhibits the reaction [Indomethacin results in increased apoptotic process], in Gastric Mucosa (PMID 19220725)
- Melatonin inhibits the reaction [Kainic Acid results in increased apoptotic process], in Cerebral Cortex, Neurons (PMID 9928847)
- Melatonin inhibits the reaction [Methionine results in increased apoptotic process], in Hippocampus (PMID 16213988)
- Melatonin inhibits the reaction [Oxidopamine results in increased apoptotic process], in PC12 Cells (PMID 9551855, 9694399)
- Melatonin inhibits the reaction [sodium arsenite results in increased apoptotic process], in Substantia Nigra (PMID 17645694)
- Melatonin inhibits the reaction [sodium arsenite results in increased apoptotic process], in Ganglia, Spinal (PMID 18715270)
- Melatonin inhibits the reaction [Streptozocin results in increased apoptotic process], in Retina (PMID 32554039)
- Melatonin inhibits the reaction [Taurocholic Acid results in increased apoptotic process], in Liver (PMID 19080501)
- Melatonin inhibits the reaction [Tenofovir results in increased apoptotic process], in Kidney Tubules (PMID 33146023)
- Melatonin inhibits the reaction [Tenofovir results in increased apoptotic process], in Kidney Glomerulus (PMID 33146023)
- Melatonin results in decreased apoptotic process, in Pancreas (PMID 16499554)
- Melatonin results in decreased apoptotic process, in Hair Follicle (PMID 19799039)
- Melatonin results in decreased apoptotic process, in Testis (PMID 19578641)
- Melatonin results in decreased apoptotic process, in Thymus Gland (PMID 8789249)
- Melatonin results in decreased apoptotic process, in Brain (PMID 18078455)
- Melatonin results in decreased apoptotic process, in Kidney (PMID 12670883)
- Melatonin results in decreased apoptotic process, in Liver (PMID 15453635)
- Melatonin results in increased apoptotic process, in Pituitary Gland (PMID 16499559)
- Melatonin inhibits the reaction [[Doxorubicin affects ATP metabolic process] which results in decreased abundance of Adenosine Triphosphate], in Heart, Myoblasts, Cell Line (PMID 35093381)
- Melatonin inhibits the reaction [Cyclosporine results in increased autophagy], in Pituitary Gland, Cell Line, Tumor (PMID 20136702)
- luzindole inhibits the reaction [Melatonin inhibits the reaction [Colforsin results in increased cAMP transport]], in Insulin-Secreting Cells, Cell Line, Tumor (PMID 12153439)
- luzindole inhibits the reaction [Melatonin inhibits the reaction [[Colforsin results in increased cAMP transport] which results in increased secretion of Cyclic AMP]], in Insulin-Secreting Cells, Cell Line, Tumor (PMID 12153439)
- Melatonin inhibits the reaction [Colforsin results in increased cAMP transport], in Insulin-Secreting Cells, Cell Line, Tumor (PMID 12153439)
- Melatonin inhibits the reaction [[Colforsin results in increased cAMP transport] which results in increased secretion of Cyclic AMP], in Insulin-Secreting Cells, Cell Line, Tumor (PMID 12153439)
- Melatonin inhibits the reaction [[1-Methyl-4-phenylpyridinium co-treated with Glucose deficiency] results in increased cell death], in PC12 Cells (PMID 15659124)
- Melatonin inhibits the reaction [Calcimycin promotes the reaction [Rotenone results in increased cell death]], in PC12 Cells (PMID 16115015)
- Melatonin inhibits the reaction [Hydrogen Peroxide results in increased cell death], in Pituitary Gland, Cell Line, Tumor (PMID 20041988)
- Melatonin inhibits the reaction [Hydrogen Peroxide results in increased cell death], in Cerebellum, Neurons, Cells, Cultured (PMID 9551854)
- Melatonin inhibits the reaction [Hypochlorous Acid results in increased cell death], in Myocytes, Cardiac, Cells, Cultured (PMID 16142696)
- Melatonin inhibits the reaction [Kainic Acid results in increased cell death], in Hippocampus (PMID 8809783)
- Melatonin inhibits the reaction [Kainic Acid results in increased cell death], in Hippocampus, Neurons (PMID 12562500)
- Melatonin inhibits the reaction [[Phenytoin co-treated with Phenobarbital] results in increased cell death], in Hepatocytes (PMID 24493665)
- Melatonin inhibits the reaction [tetrachlorobenzoquinone results in increased cell death], in PC12 Cells (PMID 28238930)
- Melatonin results in decreased cell death, in Brain (PMID 18721861)
- Melatonin results in decreased cell death, in Cerebral Cortex (PMID 19057141)
- Melatonin results in increased cell death, in Myocytes, Cardiac, Cells, Cultured (PMID 16142696)
- [Cyclophosphamide co-treated with Melatonin] results in increased cell differentiation, in Urothelium (PMID 18339125)
- [Cyclophosphamide co-treated with Melatonin] affects cell population proliferation, in Urothelium (PMID 18339125)
- Melatonin affects cell population proliferation, in Liver (PMID 9566696)
- Melatonin inhibits the reaction [Cyclophosphamide results in decreased cell population proliferation], in Ovarian Follicle, Granulosa Cells (PMID 36154502)
- Melatonin inhibits the reaction [[Cyclophosphamide results in decreased cell population proliferation] which results in decreased expression of MKI67 protein], in Ovarian Follicle, Granulosa Cells (PMID 36154502)
- Melatonin inhibits the reaction [Estradiol results in increased cell population proliferation], in Pituitary Gland (PMID 16499559)
- Melatonin inhibits the reaction [manganese chloride results in decreased cell population proliferation], in Astrocytes, Cell Line, Tumor (PMID 21704098)
- Melatonin results in decreased cell population proliferation, in PC12 Cells (PMID 9694399)
- Melatonin results in decreased cell population proliferation, in Liver (PMID 9566696)
- Melatonin results in decreased cell population proliferation, in Thymus Gland (PMID 9763206)
- Melatonin results in decreased cell population proliferation, in Brain (PMID 9763206)
- Melatonin results in decreased cell population proliferation, in Lung (PMID 9763206)
- Melatonin results in decreased cell population proliferation, in Kidney (PMID 9763206)
- Melatonin results in decreased cell population proliferation, in Harderian Gland (PMID 9763206)
- Melatonin results in decreased cell population proliferation, in Astrocytes, Cell Line, Tumor (PMID 21704098)
- Melatonin inhibits the reaction [Aluminum Chloride results in decreased cell redox homeostasis], in Liver (PMID 35526705)
- Melatonin inhibits the reaction [Aluminum Chloride results in decreased cell redox homeostasis], in Kidney (PMID 35526705)
- Melatonin inhibits the reaction [Aluminum Chloride results in decreased cell redox homeostasis], in Brain (PMID 35526705)
- Melatonin inhibits the reaction [[Aluminum Chloride results in decreased cell redox homeostasis] which results in decreased abundance of Antioxidants], in Liver (PMID 35526705)
- Melatonin inhibits the reaction [[Aluminum Chloride results in decreased cell redox homeostasis] which results in decreased abundance of Antioxidants], in Kidney (PMID 35526705)
- Melatonin inhibits the reaction [[Aluminum Chloride results in decreased cell redox homeostasis] which results in decreased abundance of Antioxidants], in Brain (PMID 35526705)
- Melatonin promotes the reaction [Zinc Sulfate inhibits the reaction [Aluminum Chloride results in decreased cell redox homeostasis]], in Liver (PMID 35526705)
- Melatonin promotes the reaction [Zinc Sulfate inhibits the reaction [Aluminum Chloride results in decreased cell redox homeostasis]], in Kidney (PMID 35526705)
- Melatonin promotes the reaction [Zinc Sulfate inhibits the reaction [Aluminum Chloride results in decreased cell redox homeostasis]], in Brain (PMID 35526705)
- Melatonin promotes the reaction [Zinc Sulfate inhibits the reaction [[Aluminum Chloride results in decreased cell redox homeostasis] which results in decreased abundance of Antioxidants]], in Liver (PMID 35526705)
- Melatonin promotes the reaction [Zinc Sulfate inhibits the reaction [[Aluminum Chloride results in decreased cell redox homeostasis] which results in decreased abundance of Antioxidants]], in Kidney (PMID 35526705)
- Melatonin promotes the reaction [Zinc Sulfate inhibits the reaction [[Aluminum Chloride results in decreased cell redox homeostasis] which results in decreased abundance of Antioxidants]], in Brain (PMID 35526705)
- Zinc Sulfate promotes the reaction [Melatonin inhibits the reaction [Aluminum Chloride results in decreased cell redox homeostasis]], in Liver (PMID 35526705)
- Zinc Sulfate promotes the reaction [Melatonin inhibits the reaction [Aluminum Chloride results in decreased cell redox homeostasis]], in Kidney (PMID 35526705)
- Zinc Sulfate promotes the reaction [Melatonin inhibits the reaction [Aluminum Chloride results in decreased cell redox homeostasis]], in Brain (PMID 35526705)
- Zinc Sulfate promotes the reaction [Melatonin inhibits the reaction [[Aluminum Chloride results in decreased cell redox homeostasis] which results in decreased abundance of Antioxidants]], in Liver (PMID 35526705)
- Zinc Sulfate promotes the reaction [Melatonin inhibits the reaction [[Aluminum Chloride results in decreased cell redox homeostasis] which results in decreased abundance of Antioxidants]], in Kidney (PMID 35526705)
- Zinc Sulfate promotes the reaction [Melatonin inhibits the reaction [[Aluminum Chloride results in decreased cell redox homeostasis] which results in decreased abundance of Antioxidants]], in Brain (PMID 35526705)
- Melatonin inhibits the reaction [[Galactose affects cellular calcium ion homeostasis] which results in increased abundance of Calcium], in Hippocampus, Neurons (PMID 34673010)
- Melatonin inhibits the reaction [Doxorubicin results in decreased cellular metabolic process], in Heart, Myoblasts, Cell Line (PMID 35093381)
- Melatonin inhibits the reaction [Monocrotaline results in decreased cellular metabolic process], in Liver, Capillaries, Endothelial Cells, Cells, Cultured (PMID 37350538)
- SIRT3 protein affects the reaction [Melatonin inhibits the reaction [Monocrotaline results in decreased cellular metabolic process]], in Liver, Capillaries, Endothelial Cells, Cells, Cultured (PMID 37350538)
- Melatonin promotes the reaction [Zinc Sulfate inhibits the reaction [Aluminum Chloride results in decreased cellular nitric oxide homeostasis]], in Liver (PMID 35526705)
- Melatonin promotes the reaction [Zinc Sulfate inhibits the reaction [Aluminum Chloride results in decreased cellular nitric oxide homeostasis]], in Kidney (PMID 35526705)
- Melatonin promotes the reaction [Zinc Sulfate inhibits the reaction [[Aluminum Chloride results in decreased cellular nitric oxide homeostasis] which results in increased abundance of Nitric Oxide]], in Liver (PMID 35526705)
- Melatonin promotes the reaction [Zinc Sulfate inhibits the reaction [[Aluminum Chloride results in decreased cellular nitric oxide homeostasis] which results in increased abundance of Nitric Oxide]], in Kidney (PMID 35526705)
- Zinc Sulfate promotes the reaction [Melatonin inhibits the reaction [[Aluminum Chloride results in decreased cellular nitric oxide homeostasis] which results in increased abundance of Nitric Oxide]], in Liver (PMID 35526705)
- Zinc Sulfate promotes the reaction [Melatonin inhibits the reaction [[Aluminum Chloride results in decreased cellular nitric oxide homeostasis] which results in increased abundance of Nitric Oxide]], in Kidney (PMID 35526705)
- Melatonin inhibits the reaction [Hydrogen Peroxide results in decreased cellular respiration], in Liver, Hepatocytes, Cells, Cultured (PMID 14760497)
- Melatonin inhibits the reaction [Dexamethasone results in increased cellular response to DNA damage stimulus], in Brain (PMID 21986892)
- Melatonin inhibits the reaction [[Dietary Fats co-treated with Ethanol] results in decreased cholesterol homeostasis], in Serum (PMID 30372842)
- Melatonin inhibits the reaction [[[Dietary Fats co-treated with Ethanol] results in decreased cholesterol homeostasis] which results in decreased abundance of Cholesterol, HDL], in Serum (PMID 30372842)
- Melatonin inhibits the reaction [[[Dietary Fats co-treated with Ethanol] results in decreased cholesterol homeostasis] which results in increased abundance of Cholesterol, LDL], in Serum (PMID 30372842)
- [Folic Acid co-treated with Melatonin] inhibits the reaction [[Carbon Tetrachloride affects cholesterol metabolic process] which results in increased abundance of Cholesterol], in Plasma (PMID 23374533)
- Melatonin inhibits the reaction [[Carbon Tetrachloride affects cholesterol metabolic process] which results in increased abundance of Cholesterol], in Plasma (PMID 23374533)
- Melatonin affects circadian regulation of gene expression, in Suprachiasmatic Nucleus (PMID 28577110)
- Melatonin affects circadian regulation of gene expression, in Pineal Gland (PMID 28577110)
- Melatonin affects circadian regulation of gene expression, in Substantia Nigra (PMID 28577110)
- Melatonin inhibits the reaction [Cadmium Chloride affects circadian regulation of gene expression], in Pituitary Gland (PMID 23085516)
- Melatonin inhibits the reaction [decabromobiphenyl ether results in decreased cognition], in Brain (PMID 36566971)
